Reaction: alpha-L-sorbopyranose [side 1] + an [HPr protein]-Npi-phospho-L-histidine [side 2] = alpha-L-sorbopyranose 1-phosphate [side 2] + an [HPr]-L-histidine [side 2]
Mass and charge balanced. Transport between compartments.
Compounds:
- alpha-L-sorbopyranose (MNXM1364097; chebi:10295), C6H12O6, charge 0, SMILES OC[C@@]1(O)OC[C@H](O)[C@@H](O)[C@@H]1O
- an [HPr protein]-Npi-phospho-L-histidine (MNXM162243; metacycM:Hpr-pi-phospho-L-histidines), C6H6N3O4P*2, charge -2, SMILES [*]N[C@@H](CC1=CN=CN1P(=O)([O-])[O-])C([*])=O
- alpha-L-sorbopyranose 1-phosphate (MNXM148879; metacycM:CPD-16160), C6H11O9P, charge -2, SMILES O=P([O-])([O-])OC[C@@]1(O)OC[C@H](O)[C@@H](O)[C@@H]1O
- an [HPr]-L-histidine (MNXM162244; metacycM:Hpr-Histidine), C6H7N3O*2, charge 0, SMILES [*]N[C@@H](CC1=CNC=N1)C([*])=O

The same reaction in each source database:
- MetaCyc: an [HPr protein]-Npi-phospho-L-histidine [inside] + alpha-L-sorbopyranose [outside] => alpha-L-sorbopyranose 1-phosphate [inside] + an [HPr]-L-histidine [inside]

Names: protein-N(pi)-phosphohistidine--L-sorbose phosphotransferase
EC numbers: 2.7.1.206 (protein-N(pi)-phosphohistidine--L-sorbose phosphotransferase)
Source identifiers: MetaCyc RXN-15177
MetaNetX MNXR119194
